RSVA314
Rattus norvegicus, Comparative Toxicogenomics Database, MeSH C570842

Interactions in context:
- RSVA314 inhibits the reaction [[Oxygen deficiency co-treated with Blood Glucose deficiency] results in increased expression of IL1B mRNA] (PMID 25214260)
- RSVA314 inhibits the reaction [[Oxygen deficiency co-treated with Blood Glucose deficiency] results in increased expression of IL6 mRNA] (PMID 25214260)
- RSVA314 inhibits the reaction [[Oxygen deficiency co-treated with Blood Glucose deficiency] results in increased expression of NOS2 protein] (PMID 25214260)
- RSVA314 inhibits the reaction [[Oxygen deficiency co-treated with Blood Glucose deficiency] results in increased expression of TNF mRNA] (PMID 25214260)

Effects on cell and tissue processes:
- RSVA314 inhibits the reaction [[Oxygen deficiency co-treated with Blood Glucose deficiency] results in decreased creatinine metabolic process], in Serum (PMID 25214260)
- RSVA314 inhibits the reaction [[[Oxygen deficiency co-treated with Blood Glucose deficiency] results in decreased creatinine metabolic process] which results in increased abundance of Creatinine], in Serum (PMID 25214260)
- RSVA314 inhibits the reaction [[Oxygen deficiency co-treated with Blood Glucose deficiency] results in increased positive regulation of apoptotic process], in Kidney (PMID 25214260)
- RSVA314 inhibits the reaction [[Oxygen deficiency co-treated with Blood Glucose deficiency] results in increased protein oxidation], in Kidney (PMID 25214260)
- RSVA314 inhibits the reaction [[Oxygen deficiency co-treated with Blood Glucose deficiency] results in decreased urate metabolic process], in Serum (PMID 25214260)
- RSVA314 inhibits the reaction [[[Oxygen deficiency co-treated with Blood Glucose deficiency] results in decreased urate metabolic process] which results in increased abundance of Urea], in Serum (PMID 25214260)
